RAB3B (RAB3B, member RAS oncogene family)
Signalling relations curated in SPIKE. Organism: Homo sapiens.

- Member of: Rab GTPases (family)
- Interacts with: CALM1 (IP) [PMID 16189514]; CALM2 (IP) [PMID 16189514]; CALM3 (IP) [PMID 16189514]